Organism: Homo sapiens
Type: enzyme
EC: 3.6.1.43
Location: Endoplasmic reticulum membrane; Multi-pass membrane protein
General function: Involved in catalytic activity
Specific function: Required for efficient N-glycosylation. Necessary for maintaining optimal levels of dolichol-linked oligosaccharides. Hydrolyzes dolichyl pyrophosphate at a very high rate and dolichyl monophosphate at a much lower rate. Does not act on phosphatidate (By similarity).
Domains: PAP2 (PF01569)

Reactions:
reaction R01004 (experimental data)

Pathways:
N-Glycan biosynthesis (map00510); protein glycosylation

Associated metabolites:
Dolichyl diphosphate; Dolichol-20; Phosphate; Water; Dolichol phosphate

Gene Ontology:
Biological process: protein N-linked glycosylation via asparagine; post-translational protein modification; dolichyl diphosphate biosynthetic process
Cellular component: integral to endoplasmic reticulum membrane
Component: cell part; membrane
Function: catalytic activity
Molecular function: dolichyldiphosphatase activity

References:
PMID 14702039, PMID 15489334, PMID 15164053

Protein: Dolichyldiphosphatase 1 (gene DOLPP1, UniProt Q86YN1, HMDBP01590, locus 9q34.1); also called Dolichyl pyrophosphate phosphatase 1, SubName: Dolichyl pyrophosphate phosphatase 1, isoform CRA_d, SubName: cDNA FLJ60437, highly similar to Dolichyldiphosphatase 1 (EC 3.6.1.43)